An enzyme

Reaction
* (S)-8-oxocitronellyl enol = (+)-cis,trans-nepetalactol

Reactions in KEGG
* (S)-8-Oxocitronellyl enol <=> cis-trans-Nepetalactol (R12520)

Substrates
* (S)-8-oxocitronellyl enol

Products
* (+)-cis,trans-nepetalactol

Pathways
* Monoterpenoid biosynthesis (map00902)
* Metabolic pathways (map01100)
* Biosynthesis of secondary metabolites (map01110)

Name of this enzyme: (+)-cis,trans-nepetalactol synthase
EC 5.5.1.34
Class: Isomerases > Intramolecular lyases > Intramolecular lyases (only sub-subclass identified to date)
Systematic name: (S)-8-oxocitronellyl enol cyclase [(+)-cis,trans-nepetalactol-forming]
Also called: NEPS1 (gene name); NEPS2 (gene name)

Comment
* The enzyme, characterized from the plant Nepeta mussinii, binds an NAD+ cofactor. The product is a precursor of (+)-cis,trans-nepetalactone, the primary ingredient responsible for the psychoactive effects catnip has on cats.

Orthologs
* (+)-cis,trans-nepetalactol synthase (NEPS2, K23862)
* nepetalactol dehydrogenase / (+)-cis,trans-nepetalactol synthase (NEPS1, K23990)

History
* EC 5.5.1.34 created 2019

References
* Lichman BR et al. Uncoupled activation and cyclization in catmint reductive terpenoid biosynthesis. Nat Chem Biol 15:71-79 (2019) PMID:30531909
* Lichman BR et al. Biocatalytic Strategies towards [4+2] Cycloadditions. Chemistry 25:6864-6877 (2019) PMID:30664302
